A drug group

Class:
  Antineoplastic
  DG01918  Tyrosine kinase inhibitor
  DG01917  Receptor tyrosine kinase inhibitor

The drug group described above: Nazartinib
KEGG drug group DG03015

Members:
  D11430  Nazartinib (USAN/INN)
  D11434  Nazartinib mesylate (USAN)
